Pathway figure: Proposed model for PDGF-D signaling pathway that controls the processes of EMT
Paper: Emerging roles of PDGF-D in EMT progression during tumorigenesis. Qiong Wu, et al. Cancer Treat Rev. ;39(6):640-646. PMC3619006, F1
Automatic matches of the figure's words to Homo sapiens gene names (unchecked): PDGFD, PDGFRB, MTOR, CXCR4
Automatic matches of the figure's words to Mus musculus gene names (unchecked): Pdgfd, Pdgfrb, Mtor, Cxcr4

Caption: A proposed model for PDGF-D signaling pathway that controls the processes of EMT. PDGF-D triggers EMT through regulation of mTOR, Notch, NF-κB, CXCR4, Bcl-2 and microRNAs. Bcl-2: B-cell lymphoma 2; CXCR4: C-X-C chemokine receptor type 4; EMT: Epithelial to mesenchymal transition; mTOR: Mammalian target of rapamycin; NF-κB: Nuclear factor kappa B. PDGF-D: Platelet-derived growth factor-D; S6K: p70 S6 ribosomal kinase; 4E-BP1: the eukaryotic translation initiation factor 4E-binding protein 1.
